How alcohol affects insulin‐like growth factor‐1's influences on the onset of puberty: A critical review
How alcohol affects insulin‐like growth factor‐1's influences on the onset of puberty: A critical review. William L. Dees, et al. Alcohol Clin Exp Res. 2021 Nov;45(11):2196-2206. PMC8642280, F3

Schematic showing the timing of the effects of ALC on puberty‐related pathways in the medial basal hypothalamus (MBH). Animals were administered either ALC or control liquid diets from day 27 through day 33. (A) Effects of ALC on the dynorphin (DYN) system. ALC increased the expression of DYN protein by day 29 over the control animals, an effect that continued through day 33. Furthermore, by day 31, ALC had down‐regulated the expression of the neurokinin B receptor (NK3R), suggesting suppressed NKB secretion. The overall effect of this ALC‐induced up‐regulation in DYN protein synthesis was also associated with an increase in the expression of the dynorphin receptor (KOR‐1) on day 33. B) Effects of ALC on pathways regulating the mammalian target of rapamycin (mTOR)/kisspeptin (Kp) synthesis. ALC stimulated the phosphorylation of the AMP‐activated protein kinase α (AMPKα)/Raptor pathway by day 29, an action known to inhibit mTOR and Kp synthesis. This effect persisted through day 33. Additionally, on days 31 and 33, ALC caused the suppression of the stimulatory Akt pathway, further suppressing mTOR and Kp synthesis. Note that these effects are all known to cause suppressed prepubertal GnRH secretion. Green and red arrows show increases and decreases, respectively, in expression/secretion
